Enzyme: alpha-1,6-mannosyl-glycoprotein 6-beta-N-acetylglucosaminyltransferase
EC 2.4.1.155
Class: Transferases > Glycosyltransferases > Hexosyltransferases
Systematic name: UDP-N-acetyl-alpha-D-glucosamine:N-acetyl-beta-D-glucosaminyl-(1->2)-alpha-D-mannosyl-(1->6)-beta-D-mannosyl-glycoprotein 6-beta-N-acetyl-D-glucosaminyltransferase (configuration-inverting)
Also called: MGAT5 (gene name); N-acetylglucosaminyltransferase V; alpha-mannoside beta-1,6-N-acetylglucosaminyltransferase; uridine diphosphoacetylglucosamine-alpha-mannoside beta1->6-acetylglucosaminyltransferase; UDP-N-acetylglucosamine:alpha-mannoside-beta1,6 N-acetylglucosaminyltransferase; alpha-1,3(6)-mannosylglycoprotein beta-1,6-N-acetylglucosaminyltransferase; GnTV; GlcNAc-T V; UDP-N-acetyl-D-glucosamine:6-[2-(N-acetyl-beta-D-glucosaminyl)-alpha-D-mannosyl]-glycoprotein 6-beta-N-acetyl-D-glucosaminyltransferase

Reaction:
* UDP-N-acetyl-alpha-D-glucosamine + beta-D-GlcNAc-(1->2)-[beta-D-GlcNAc-(1->4)]-alpha-D-Man-(1->3)-[beta-D-GlcNAc-(1->2)-alpha-D-Man-(1->6)]-beta-D-Man-(1->4)-beta-D-GlcNAc-(1->4)-beta-D-GlcNAc-N-Asn-[protein] = UDP + beta-D-GlcNAc-(1->2)-[beta-D-GlcNAc-(1->4)]-alpha-D-Man-(1->3)-[beta-D-GlcNAc-(1->2)-[beta-D-GlcNAc-(1->6)]-alpha-D-Man-(1->6)]-beta-D-Man-(1->4)-beta-D-GlcNAc-(1->4)-beta-D-GlcNAc-N-Asn-[protein]

Reactions in KEGG:
* UDP-N-acetyl-alpha-D-glucosamine + 6-(2-[N-Acetyl-beta-D-glucosaminyl]-alpha-D-mannosyl)-beta-D-mannosyl-R <=> UDP + 6-(2,6-Bis[N-acetyl-beta-D-glucosaminyl]-alpha-D-mannosyl)-beta-D-mannosyl-R (R04665)
* UDP-N-acetyl-D-glucosamine + G00020 <=> UDP + G00021 (R05991)

Substrates:
* UDP-N-acetyl-alpha-D-glucosamine; beta-D-GlcNAc-(1->2)-[beta-D-GlcNAc-(1->4)]-alpha-D-Man-(1->3)-[beta-D-GlcNAc-(1->2)-alpha-D-Man-(1->6)]-beta-D-Man-(1->4)-beta-D-GlcNAc-(1->4)-beta-D-GlcNAc-N-Asn-[protein]

Products:
* UDP; beta-D-GlcNAc-(1->2)-[beta-D-GlcNAc-(1->4)]-alpha-D-Man-(1->3)-[beta-D-GlcNAc-(1->2)-[beta-D-GlcNAc-(1->6)]-alpha-D-Man-(1->6)]-beta-D-Man-(1->4)-beta-D-GlcNAc-(1->4)-beta-D-GlcNAc-N-Asn-[protein]

Pathways:
* N-Glycan biosynthesis (map00510)
* Metabolic pathways (map01100)

Comment:
* Requires Mg2+. The enzyme, found in vertebrates, participates in the processing of N-glycans in the Golgi apparatus. It catalyses the addition of N-acetylglucosamine in beta 1-6 linkage to the alpha-linked mannose of biantennary N-linked oligosaccharides, and thus enables the synthesis of tri- and tetra-antennary complexes.

Orthologs:
* alpha-1,3(6)-mannosylglycoprotein beta-1,6-N-acetyl-glucosaminyltransferase (MGAT5, K00744): human MGAT5

History:
* EC 2.4.1.155 created 1986, modified 2001, modified 2018

References:
* Cummings RD et al. A mouse lymphoma cell line resistant to the leukoagglutinating lectin from Phaseolus vulgaris is deficient in UDP-GlcNAc: alpha-D-mannoside beta 1,6 N-acetylglucosaminyltransferase. J Biol Chem 257:13421-7 (1982) PMID:6216250
* Hindsgaul O et al. The trisaccharide beta-D-GlcpNAc-(1----2)-alpha-D-Manp-(1----6)-beta-D-Manp, as its 8-methoxycarbonyloctyl glycoside, is an acceptor selective for N-acetylglucosaminyltransferase V. Carbohydr Res 173:263-72 (1988) PMID:2834054
* Shoreibah MG et al. Purification and characterization of rat kidney UDP-N-acetylglucosamine: alpha-6-D-mannoside beta-1,6-N-acetylglucosaminyltransferase. J Biol Chem 267:2920-7 (1992) PMID:1531335
* Gu J et al. Purification and characterization of UDP-N-acetylglucosamine: alpha-6-D-mannoside beta 1-6N-acetylglucosaminyltransferase (N-acetylglucosaminyltransferase V) from  a human lung cancer cell line. J Biochem 113:614-9 (1993) PMID:8393437
* Park C et al. Characterization of UDP-N-acetylglucosamine:alpha-6-d-mannoside beta-1,6-N-acetylglucosaminyltransferase V from a human hepatoma cell line Hep3B. Arch Biochem Biophys 367:281-8 (1999) PMID:10395745
* Saito T et al. A secreted type of beta 1,6-N-acetylglucosaminyltransferase V (GnT-V) induces tumor angiogenesis without mediation of glycosylation: a novel function of GnT-V  distinct from the original glycosyltransferase activity. J Biol Chem 277:17002-8 (2002) PMID:11872751
